Mechanism of appetite regulation by the hypothalamus and peripheral tissues
Mechanistic relationship between the vagal afferent pathway, central nervous system and peripheral organs in appetite regulation. Hiroaki Ueno, et al. J Diabetes Investig. 2016 Nov;7(6):812-818. PMC5089941, F1

Mechanism of appetite regulation by the hypothalamus and peripheral tissues. Leptin secreted by adipocytes travels through the circulation and acts on the hypothalamic arcuate nucleus, and gut peptides such as ghrelin and glucagon‐like peptide‐1 (GLP‐1) act on the hypothalamus through the vagus nerve. Black letters indicate appetite‐enhancing peptides and white letters indicate appetite‐suppressing peptides; the interactions of these peptides are mediated by the melanocortin 4 (MC4R), gamma amino butyric acid (GABA) and leptin receptors. The α‐melanocyte‐stimulating hormone produced by the pro‐opiomelanocortin (POMC) neuron is an MC4R agonist, and the agouti‐related regulatory peptide (AgRP) is an inverse agonist of MC4R, and these antagonistically regulate appetite. Suppression of POMC neurons by NPY/AgRP neurons through the GABA receptors is also important. Solid lines and dashed lines show the representative transmission of enhancing and suppressing actions, respectively, in the hypothalamus. CCK, cholecystokinin; CRH, corticotropin‐releasing hormone; MCH, melanin‐concentrating hormone; NPY, neuropeptide Y; PACAP, pituitary adenylate cyclase‐activating peptide; PYY, peptide YY; SF‐1, steroidogenic factor 1; TRH, thyrotropin‐releasing hormone.

Text mining of the figure suggests these Homo sapiens genes: CRH, TRH, MC4R, POMC, NPY, AGRP, PYY, CCK
